NR2F2, nuclear receptor subfamily 2, group F, member 2 (Homo sapiens)
============================================================

Lipid-related gene in the LIPID MAPS Proteome Database (LMP000674). Gene ID 7026. UniProt P24468.

Synonyms: ARP1; CHTD4; COUPTFB; COUPTFII; NF-E3; NR2F1; SVP40; TFCOUP2
Map Location: 15q26
Summary: This gene encodes a member of the steroid thyroid hormone superfamily of nuclear receptors. The encoded protein is a ligand inducible transcription factor that is involved in the regulation of many different genes. Alternate splicing results in multiple transcript variants. [provided by RefSeq, Mar 2010]
Disease: Congenital heart defects, multiple types, 4 (CHTD4) [MIM
Function: Ligand-activated transcription factor. Activated by high concentrations of 9-cis-retinoic acid and all-trans-retinoic acid, but not by dexamethasone, cortisol or progesterone (in vitro). Regulation of the apolipoprotein A-I gene transcription. Binds to DNA site A. {ECO
Similarity: Belongs to the nuclear hormone receptor family. NR2 subfamily.
Similarity: Contains 1 nuclear receptor DNA-binding domain.
Subcellular Location: Nucleus.
Subunit: Interacts with SQSTM1 (By similarity). Binds DNA as a dimer; homodimer or heterodimer with NR2F6. Interacts with NCOA1, NCOA2, NCOA3 and PPARGC1A. Interacts with ZFPM2 (By similarity).
Tissue Specificity: Ubiquitous.
Reactome pathways: Transcriptional regulation of white adipocyte differentiation
GO function: ligand-activated sequence-specific DNA binding RNA polymerase II transcription factor activity (IDA); protein homodimerization activity (IPI); retinoic acid binding (IDA); sequence-specific DNA binding (IDA); sequence-specific DNA binding transcription factor activity (IDA); steroid hormone receptor activity (IEA); transcription corepressor activity (TAS); zinc ion binding (IEA)
GO process: anterior/posterior pattern specification (IEA); blood vessel morphogenesis (IEA); fertilization (IEA); forebrain development (IEA); intracellular receptor signaling pathway (IDA); limb development (IEA); lipid metabolic process (TAS); maternal placenta development (IEA); negative regulation of cyclin-dependent protein serine/threonine kinase activity (IDA); negative regulation of endothelial cell migration (IMP); negative regulation of endothelial cell proliferation (IMP); negative regulation of transcription, DNA-templated (IDA); negative regulation of transcription from RNA polymerase II promoter (IDA); neuron migration (IEA); placenta blood vessel development (IEA); positive regulation of transcription, DNA-templated (IDA); radial pattern formation (IEA); regulation of transcription from RNA polymerase II promoter (TAS); regulation of transcription involved in lymphatic endothelial cell fate commitment (IMP); response to estradiol (IEA); signal transduction (TAS); skeletal muscle tissue development (IEA); trophoblast giant cell differentiation (IEA)
GO component: nucleus (IDA)
Domains: Nuclear hormone receptor, ligand-binding; Nuclear hormone receptor, ligand-binding, core; Steroid hormone receptor; Transcription factor COUP; Zinc finger, NHR/GATA-type; Zinc finger, nuclear hormone receptor-type